Relations of Homo sapiens ZNF543 in Comparative Toxicogenomics Database, through Pathway Commons
Gene-to-gene relations here were derived automatically, often by joining two papers through a shared chemical. They need not mean that one gene acts on the other.

ZNF543 has its expression controlled by INS [PMID 28628672].
ZNF543 has its state changed by AQP7 [PMID 11972053, 32406909]; AQP9 [PMID 11972053, 19341753, 32406909]; AS3MT [PMID 28537708, 32406909]; CTSL [PMID 23968587, 32406909]; GSTO1 [PMID 16930657, 32406909]; PNP [PMID 12928150, 19248796, 32406909]; SLCO1B1 [PMID 16479312, 32406909].
ZNF543 is affected by 2,3,7,8-tetrachlorodibenzodioxine [PMID 29704546]; 3-isobutyl-1-methyl-7H-xanthine [PMID 28628672]; CH-223191 [PMID 29704546]; Lactic Acid [PMID 30851411]; N(alpha)-methyl-L-tryptophan [PMID 31054353]; Resveratrol [PMID 23557933]; arsenite(3-) [PMID 32406909]; bisphenol F [PMID 28628672]; cisplatin [PMID 27392435]; dexamethasone [PMID 28628672]; indometacin [PMID 28628672]; methotrexate [PMID 24449571]; methyl methanesulfonate [PMID 23649840]; ozone [PMID 35430440]; urethane [PMID 28818685].
ZNF543 is in a complex with G3BP1.